Receptor: GC
Organism: Homo sapiens
Protein name: Vitamin D-binding protein

Ligands in cell-cell communication lists:
Calcidiol: listed by MEBOCOST; metabolite transporter